an N-acetyl-L-cysteine-S-conjugate (cpd40041) in ModelSEED biochemistry

formula C5H7NO3RS, charge -1; SMILES *SC[C@H](NC(C)=O)C(=O)[O-]

Synonyms: N-acetyl-L-cysteinate S-conjugate; N-acetyl-L-cysteinate S-conjugates; S-substituted N-acetyl-L-cysteinates

ChEBI 58718

Formed in:
- Acetyl-CoA + S-Alkyl-L-cysteine <=> CoA + H+ + an N-acetyl-L-cysteine-S-conjugate (rxn49264)
- H2O + mycothiol S-conjugate <=> H+ + 1-O-(2-Amino-2-deoxy-alpha-D-glucopyranosyl)-1D-myo-inositol + an N-acetyl-L-cysteine-S-conjugate (rxn50517)
Consumed in:
- H2O + an N-acetyl-L-cysteine-S-conjugate <=> Acetate + S-Alkyl-L-cysteine (rxn50555)